pathway: Biosynthesis of unsaturated fatty acids

ModelSEED model template for microbial. Each reaction is followed by the functional roles that bring it into a model.

H+ + Malonyl-CoA + Palmitoyl-CoA <=> CoA + CO2 + 3-Oxostearoyl-CoA (rxn07572; conditional)
NADPH + H+ + 3-Oxostearoyl-CoA <=> NADP + 3-Hydroxystearoyl-CoA (rxn07573; gapfilling)
3-Hydroxystearoyl-CoA <=> H2O + (2E)-Octadecenoyl-CoA (rxn07574; conditional)
NADPH + H+ + (2E)-Octadecenoyl-CoA <=> NADP + strcoa (rxn07575; conditional)
H2O + strcoa <=> CoA + H+ + ocdca (rxn08444; conditional)
(6Z,9Z,12Z,15Z,18Z,21Z)-3-Hydroxytetracosahexa-6,9,12,15,18,21- enoyl-CoA <=> H2O + (2E,6Z,9Z,12Z,15Z,18Z,21Z)-Tetracosahepta-2,6,9,12,15,18,21-enoyl- CoA (rxn07725; conditional)
FAD + (6Z,9Z,12Z,15Z,18Z,21Z)-Tetracosahexaenoyl-CoA <=> FADH2 + (2E,6Z,9Z,12Z,15Z,18Z,21Z)-Tetracosahepta-2,6,9,12,15,18,21-enoyl- CoA (rxn07724; conditional)
NAD + (6Z,9Z,12Z,15Z,18Z,21Z)-3-Hydroxytetracosahexa-6,9,12,15,18,21- enoyl-CoA <=> NADH + H+ + (6Z,9Z,12Z,15Z,18Z,21Z)-3-Oxotetracosahexa-6,9,12,15,18,21-enoyl-CoA (rxn07726; conditional)
  requires: long-chain-3-hydroxyacyl-CoA dehydrogenase (EC 1.1.1.211)
Acetyl-CoA + (4Z,7Z,10Z,13Z,16Z,19Z)-Docosahexaenoyl-CoA <=> CoA + (6Z,9Z,12Z,15Z,18Z,21Z)-3-Oxotetracosahexa-6,9,12,15,18,21-enoyl-CoA (rxn07727; conditional)
(6Z,9Z,12Z,15Z,18Z)-3-Hydroxytetracosapenta-6,9,12,15,18-enoyl-CoA <=> H2O + (2E,6Z,9Z,12Z,15Z,18Z)-Tetracosahexa-2,6,9,12,15,18-enoyl-CoA (rxn07741; conditional)
FAD + (6Z,9Z,12Z,15Z,18Z)-Tetracosapentaenoyl-CoA <=> FADH2 + (2E,6Z,9Z,12Z,15Z,18Z)-Tetracosahexa-2,6,9,12,15,18-enoyl-CoA (rxn07740; conditional)
NAD + (6Z,9Z,12Z,15Z,18Z)-3-Hydroxytetracosapenta-6,9,12,15,18-enoyl-CoA <=> NADH + H+ + (6Z,9Z,12Z,15Z,18Z)-3-Oxotetracosapenta-6,9,12,15,18-enoyl-CoA (rxn07742; conditional)
  requires: long-chain-3-hydroxyacyl-CoA dehydrogenase (EC 1.1.1.211)
Acetyl-CoA + (4Z,7Z,10Z,13Z,16Z)-Docosapentaenoyl-CoA <=> CoA + (6Z,9Z,12Z,15Z,18Z)-3-Oxotetracosapenta-6,9,12,15,18-enoyl-CoA (rxn07743; conditional)
H2O + Icosanoyl-CoA <=> CoA + H+ + Arachidic acid (rxn11710; conditional)
H2O + Oleoyl-CoA <=> CoA + H+ + Oleate (rxn11711; conditional)
H2O + Linoleoyl-CoA <=> CoA + H+ + Linoleate (rxn11712; conditional)
H2O + alpha-Linolenoyl-CoA <=> CoA + H+ + Linolenate (rxn11713; conditional)
H2O + (5Z,8Z,11Z,14Z,17Z)-Icosapentaenoyl-CoA <=> CoA + H+ + Eicosapentaenoic acid (rxn11714; conditional)
H2O + (4Z,7Z,10Z,13Z,16Z,19Z)-Docosahexaenoyl-CoA <=> CoA + H+ + Docosahexaenoic acid (rxn11715; conditional)
H2O + gamma-Linolenoyl-CoA <=> CoA + H+ + Gamolenic acid (rxn11716; conditional)
H2O + 8,11,14-Icosatrienoyl-CoA <=> CoA + H+ + 8,11,14-Icosatrienoate (rxn11717; conditional)
H2O + Arachidonyl-CoA <=> CoA + H+ + Arachidonate (rxn11718; conditional)
H2O + Behenoyl-CoA <=> CoA + H+ + Docosanoate (rxn11719; conditional)
H2O + Lignoceroyl-CoA <=> CoA + H+ + tetracosanoate (rxn11720; conditional)
H2O + Icosenoyl-CoA <=> CoA + H+ + Icosenoic acid (rxn11721; conditional)
H2O + Docosenoyl-CoA <=> CoA + H+ + Erucic acid (rxn11722; conditional)
H2O + Nervonoyl-CoA <=> CoA + H+ + Nervonic acid (rxn11723; conditional)
H2O + (7Z,10Z,13Z,16Z,19Z)-Docosapentaenoyl-CoA <=> CoA + H+ + Docosapentaenoic acid (rxn11724; conditional)
H2O + (11Z,14Z)-Icosadienoyl-CoA <=> CoA + H+ + Icosadienoic acid (rxn11725; conditional)
H2O + (7Z,10Z,13Z,16Z)-Docosatetraenoyl-CoA <=> CoA + H+ + Adrenic acid (rxn11726; conditional)
H2O + (11Z,14Z,17Z)-Icosatrienoyl-CoA <=> CoA + H+ + ETA (rxn11727; conditional)
H2O + (13Z,16Z)-Docosadi-13,16-enoyl-CoA <=> CoA + H+ + 13,16-Docosadienoic acid (rxn11801; conditional)